phytocassanes biosynthesis, shared reactions

Organisms with evidence: Oryza sativa, Oryza sativa
Source: PlantCyc 17.0

Steps:
1. ent-cassa-12,15-diene + a reduced [NADPH-hemoprotein reductase] + dioxygen => ent-cassa-12,15-dien-2β-ol + an oxidized [NADPH-hemoprotein reductase] + H2O
   enzyme: enzyme [Zea mays], gene not recorded (protein Zm00001d014121_P001)
   enzyme: ent-cassadiene-C2-hydroxylase [Oryza sativa], encoded by CYP71Z7; evidence: PMID 21985968, 16956633. Note: The cDNA for a diterpene olefin 2α-hydroxylase from Oryza sativa has been codon optimized, N-terminally modified and expressed in E. coli. The cytochrome P450 dependent monooxygenase (CYP71Z7) hydroxylated ent-cassa-12,15-diene at C-2α forming the respective 2α-hydroxy-ent-cassadiene. However, the reaction efficiency is rather low and CYP71Z7 is thought to be involved in an later step of the phytocassanes biosynthesis, i.e. the C2-hydroxylation of 3β-hydroxy-12,15-cassadiene-11-one yielding 2β,3β-dihydroxy-12,15-cassadiene-11-one which has been proposed earlier. CYP71Z7 is discussed as a gene which has been duplicated from CYP71Z6 and underwent a neofunctionalization in the chromosome 2 biosynthetic cluster.
2. ent-cassa-12,15-dien-2β-ol + a reduced [NADPH-hemoprotein reductase] + dioxygen => ent-cassa-12,15-dien-2β,3β-diol + an oxidized [NADPH-hemoprotein reductase] + H2O
   no enzyme is linked to this step in the database
3. ent-cassa-12,15-dien-2β,3β-diol + a reduced [NADPH-hemoprotein reductase] + dioxygen => ent-3β-hydroxycassa-12,15-dien-2-one + an oxidized [NADPH-hemoprotein reductase] + H2O
   no enzyme is linked to this step in the database
4. ent-cassa-12,15-dien-2β-ol + a reduced [NADPH-hemoprotein reductase] + dioxygen => ent-cassa-12,15-dien-2-one + an oxidized [NADPH-hemoprotein reductase] + H2O
   no enzyme is linked to this step in the database
   follows step 1
5. ent-cassa-12,15-dien-2-one + a reduced [NADPH-hemoprotein reductase] + dioxygen => ent-3β-hydroxycassa-12,15-dien-2-one + an oxidized [NADPH-hemoprotein reductase] + H2O
   no enzyme is linked to this step in the database
6. ent-3β-hydroxycassa-12,15-dien-2-one + dioxygen + a reduced [NADPH-hemoprotein reductase] => ent-cassa-12,15-diene-2β,3β-diol-11-one + H2O + an oxidized [NADPH-hemoprotein reductase] (EC 1.14.14)
   no enzyme is linked to this step in the database
   follows step 3
7. ent-cassa-12,15-diene + a reduced [NADPH-hemoprotein reductase] + dioxygen => ent-cassa-12,15-dien-3β-ol + an oxidized [NADPH-hemoprotein reductase] + H2O (EC 1.14.14)
   enzyme: cytochrome P450 dependent ent-cassadiene 3-hydroxylase [Oryza sativa], encoded by KOL4; activated by (-)-methyl jasmonate; evidence: PMID 22247270, 23795884. Note: The cDNA for a diterpene olefin 3-hydroxylase from Oryza sativa has been codon optimized and N-terminally modified and expressed in E. coli. The cytochrome P450 dependent monooxygenase (CYP701A8), also referred to as kauren oxidase-like (KOL4) is part of the kauren oxidase protein (KO) family involved in gibberellin biosynthesis but has undergone a neofunctionalization and shown to function in rice phytoalexin biosynthesis instead. KOL4 is able to hydroxylate ent-sandaracopimaradiene and ent-cassa-12,15-diene to yield the corresponding 3Cα-hydroxylated compounds, i.e. ent-sandaracopimaradien-3β-ol and 3α-hydroxy-ent-cassadiene, respectively. KOL4 also added the 3C(α)-oxy moiety to ent-kaurene yielding 3α-hydroxy-ent-kaurene indicating the deviation from the usual KO catalyzed C19 oxidation. However, the latter compound has no physiological relevance while the former two are potential intermediates in the biosynthesis of oryzalexin and phytocassane phytoalexins. Although CYP701A8 reacts only poorly with 7β-hydroxy-ent-sandaracopimaradiene to form oryzalexin D it cannot ruled out as a possible branch of the biosynthetic route towards oryzalexin D.
8. ent-cassa-12,15-dien-3β-ol + dioxygen + a reduced [NADPH-hemoprotein reductase] => ent-3β-hydroxy-cassa-12,15-diene-11-one + H2O + an oxidized [NADPH-hemoprotein reductase] (EC 1.14.14)
   no enzyme is linked to this step in the database
9. ent-cassa-12,15-diene + dioxygen + a reduced [NADPH-hemoprotein reductase] => ent-11β-hydroxy-ent-cassa-12,15-diene + H2O + an oxidized [NADPH-hemoprotein reductase] (EC 1.14.14.112)
   enzyme: ent-cassadiene 11α-hydroxylase [Oryza sativa], encoded by CYP76M7; activated by (-)-methyl jasmonate; evidence: PMID 19825834. Note: The cDNA for a diterpene olefin 11α-hydroxylase from Oryza sativa has been codon optimized and N-terminally modified and expressed in E. coli. The cytochrome P450 dependent monooxygenase (CYP67M7) is capable of specifically hydroxylating ent-cassa-12,15-diene at C-11α forming the respective ent-11β-hydroxycassa-12,15-diene which is an presumed intermediate in phytocassanes biosynthesis, shared reactions. The same reaction was also obtained with CYP76M7 cDNA recombinant expressed in insect cells.
   enzyme: ent-cassadiene 11α-hydroxylase [Oryza sativa], encoded by CYP76M8; activated by (-)-methyl jasmonate; evidence: PMID 22215681, 23795884. Note: The cDNA for a diterpene olefin 7-hydroxylase from Oryza sativa has been codon optimized and N-terminally modified and expressed in E. coli. The cytochrome P450 dependent monooxygenase (CYP67M8) is a promiscuous enzyme capable of hydroxylating precursor intermediates potentially involved in phytocassanes biosynthesis, shared reactions, momilactone A biosynthesis and oryzalexin D and E biosynthesis. It has been demonstrated that CYP76M8 catalyzed the 11α-hydroxylation of ent-cassa-12,15-diene to form ent-11β-hydroxycassa-12,15-diene, the 6β-hydroxylation of (-)-9β-pimara-7,15-diene yielding 6β-hydroxy-syn-pimaradiene and the conversions of ent-sandaracopimaradiene and ent-sandaracopimaradien-3β-ol on C7β to generate 7β-hydroxy-ent-sandaracopimaradiene and oryzalexin D, respectively. The involvement of CYP76M8 in the above mentioned diterpene phytoalexin pathways was demonstrated in vivo through RNAi mediated knock-out of CYP76M8 which lead to decreased amounts of phytocassanes and momilactones. The role of CYP76M8 in oryzalexin D and E biosynthesis and the likely reaction sequence was demonstrated in more detailed biochemical assays by co-expression with the cytochrome P450 dependent diterpene olefin hydroxylase (CYP701A8) in an modular metabolic engineered system in E. coli. It could be shown that CYP76M8 prefers the 3α-olefin intermediate ent-sandaracopimaradien-3β-ol which is readily converted to oryzalexin D and has a 33fold higher catalytic efficiency than with ent-sandaracopimaradiene.
10. ent-11β-hydroxy-ent-cassa-12,15-diene => ent-3β-hydroxy-cassa-12,15-diene-11-one
   no enzyme is linked to this step in the database
11. ent-3β-hydroxy-cassa-12,15-diene-11-one + a reduced [NADPH-hemoprotein reductase] + dioxygen => ent-cassa-12,15-diene-2β,3β-diol-11-one + an oxidized [NADPH-hemoprotein reductase] + H2O (EC 1.14.14)
   enzyme: 3β-hydroxy-12,15-cassadiene-11-one 2-hydroxylase [Oryza sativa], encoded by CYP71Z7; evidence: PMID 21985968, 16956633. Note: The cDNA for a diterpene olefin 2α-hydroxylase from Oryza sativa has been codon optimized, N-terminally modified and expressed in E. coli. The cytochrome P450 dependent monooxygenase (CYP71Z7) hydroxylated ent-cassa-12,15-diene at C-2α forming the respective 2α-hydroxy-ent-cassadiene. However, the reaction efficiency is rather low and CYP71Z7 is thought to be involved in an later step of the phytocassanes biosynthesis, i.e. the C2-hydroxylation of 3β-hydroxy-12,15-cassadiene-11-one yielding 2β,3β-dihydroxy-12,15-cassadiene-11-one which has been proposed earlier. CYP71Z7 is discussed as a gene which has been duplicated from CYP71Z6 and underwent a neofunctionalization in the chromosome 2 biosynthetic cluster.
   follows step 8

Genes (4): CYP71Z7, KOL4, CYP76M7, CYP76M8

Identifier: PWY-7484
Pathway class: Diterpenoid Biosynthesis; Terpenoid Phytoalexin Biosynthesis
Linked pathways: ent-3β-hydroxy-cassa-12,15-diene-11-one -> phytocassanes C,E; ent-cassa-12,15-diene-2β,3β-diol-11-one -> phytocassanes A,B,D; ent-cassa-12,15-diene -> diterpene phytoalexins precursors biosynthesis
Expected taxonomic range: Magnoliopsida
References: PMID 16956633, 20921179, 18216259, 19662496, 17634747, 15341631, 15542489, 17141283, 17480080, 19825834, 22215681, 23795884, 21985968

Summary:
Phytocassanes constitute one of the diterpenoid phytoalexin subclasses found in rice (Oryza sativa) which are induced upon infection with pathogen fungi and inhibit its spore germination. There are five phytocassanes known to date, phytocassane A, phytocassane B, phytocassane C, phytocassane D and phytocassane E which only differ in the number and position of hydroxyl and keto-groups in the A-ring. The hydroxylation of C1 present in phytocassane B, phytocassane C and phytocassane E has been shown to be a key functional moiety associated with antifungal activity. Rice, which belongs to the most important food plants in the world and provides the staple food for half of the world's population has been intensively studied to elucidate and improve the existing defense system against phytopathogen attacks diminishing the crop yield of this vital human food resource [PMID 16956633]. Like all the other subclasses of phytoalexins found in rice (see momilactone A biosynthesis, oryzalexin D and E biosynthesis, oryzalexin A, B, and C biosynthesis and oryzalide A biosynthesis) phytocassanes originate from geranylgeranyl diphosphate formed via the MEP-pathway (see superpathway of geranylgeranyl diphosphate biosynthesis II (via MEP)) [PMID 17634747]. A pair of cyclyzation and rearrangements catalyzed by copalyl/labdadienyl diphosphate synthases (CPS) [PMID 15341631, 15542489] and kaurene synthase like (KSL) proteins (see diterpene phytoalexins precursors biosynthesis) [PMID 17141283] convert geranylgeranyl diphosphate to ent-cassa-12,15-diene, the precursor for the biosynthesis of all phytocassanes. Oryza sativa has become the focal plant in the emerging theme of genetic clusters [PMID 20921179] which have been reported to be common amongst microbes [PMID 18216259] but are rather rare in plants [PMID 19662496]. The formation of the rice diterpenoid phytocassanes (this pathway) originates from the biosynthetic gene cluster on chromosome 4, with another cluster for phytoalexin and allelochemical biosynthesis existing on chromosome 2 [PMID 19662496]. The phytocassanes biosynthesis, shared reactions has only been partially elucidated and the pathway may proceed via different routes which remain to be verified. Most of the enzymes characterized in rice and involved in the biosynthesis of the various diterpenoid phytoalexins have been codon optimized, N-terminally modified for bacterial expression using and introduced to an modular metabolic engineered system in E. coli [PMID 17480080]. The cytochrome P450 dependent diterpene olefin hydroxylase encoded by KOL4 (also referred to as CYP701A8) was shown to hydroxylate the C3α-position of ent-cassa-12,15-diene to form 3α-hydroxy-ent-cassadiene [PMID 22247270, 23795884]. However, the route towards the important intermediate 3β-hydroxy-12,15-cassadiene-11-one, probably the branch point towards phytocassane C and phytocassane E, may also proceed via ent-11β-hydroxycassa-12,15-diene which is formed through the C11β-hydroxylation of ent-cassa-12,15-diene catalyzed by ent-cassadiene 11α-hydroxylase [PMID 19825834] and the multifunctional cytochrome P450 dependent monooxygenase CYP76M8 which also carries out that reaction [PMID 22215681, 23795884]. Yet another route appears possible through the enzymatic action of ent-cassadiene-C2-hydroxylase which yields 2α-hydroxy-ent-cassadiene from ent-cassa-12,15-diene in vitro, hence realizing the hydroxylation at C2 which can be found in another key intermediate of phytocassane biosynthesis, i.e. 2β,3β-dihydroxy-12,15-cassadiene-11-one [PMID 21985968] but the C2 hydroxylation may also appear at a later step in the biosynthesis [PMID 16956633]. The latter enzyme also has been demonstrated in vitro to catalyze the C2-hydroxylation of 3β-hydroxy-12,15-cassadiene-11-one forming 2β,3β-dihydroxy-12,15-cassadiene-11-one [PMID 21985968] which is considered the intermediate from which the biosynthesis towards phytocassane A, phytocassane B and phytocassane D proceeds.
